Characterised fungal biosynthetic genes: orsellinaldehyde (FunBGCs)

Organism: Hericium erinaceus CBS 302.89

Genes, in cluster order
- herB (1104 aa, +): NRPS-like carboxylic acid reductase HerB